MNXR147828: N-acetyllactosaminide 3-alpha-galactosyltransferase

Reaction: UDP (MNXM1102128) + an alpha-D-galactosyl-(1->3)-beta-D-galactosyl-(1->4)-N-acetyl-beta-D-glucosaminyl derivative (MNXM729474) = UDP-alpha-D-galactose (MNXM1104754) + a beta-D-galactosyl-(1->4)-N-acetyl-beta-D-glucosaminyl derivative (MNXM730686)
Not balanced or not checked.
Compounds:
- UDP (MNXM1102128; chebi:58223), C9H11N2O12P2, charge -3, SMILES O=C1C=CN([C@@H]2O[C@H](COP(=O)([O-])OP(=O)([O-])[O-])[C@@H](O)[C@H]2O)C(=O)N1
- an alpha-D-galactosyl-(1->3)-beta-D-galactosyl-(1->4)-N-acetyl-beta-D-glucosaminyl derivative (MNXM729474; chebi:138024), C20H34NO16*, charge 0, SMILES [*]O[C@@H]1O[C@H](CO)[C@@H](O[C@@H]2O[C@H](CO)[C@H](O)[C@H](O[C@H]3O[C@H](CO)[C@H](O)[C@H](O)[C@H]3O)[C@H]2O)[C@H](O)[C@H]1NC(C)=O
- UDP-alpha-D-galactose (MNXM1104754; chebi:66914), C15H22N2O17P2, charge -2, SMILES O=C1C=CN([C@@H]2O[C@H](COP(=O)([O-])OP(=O)([O-])O[C@H]3O[C@H](CO)[C@H](O)[C@H](O)[C@H]3O)[C@@H](O)[C@H]2O)C(=O)N1
- a beta-D-galactosyl-(1->4)-N-acetyl-beta-D-glucosaminyl derivative (MNXM730686; chebi:133507), C14H24NO11*, charge 0, SMILES [*]O[C@@H]1O[C@H](CO)[C@@H](O[C@@H]2O[C@H](CO)[C@H](O)[C@H](O)[C@H]2O)[C@H](O)[C@H]1NC(C)=O
EC numbers: 2.4.1.87 (N-acetyllactosaminide 3-alpha-galactosyltransferase)

The same reaction in each source database:
- MetaCyc 2.4.1.151-RXN: UDP-alpha-D-galactose + a type 2 histo-blood group antigen precursor disaccharide => an alpha-D-galactosyl-(1,3)-beta-D-galactosyl-(1,4)-N-acetyl-D-glucosaminyl-R + H+ + UDP
- Rhea 13013: a beta-D-galactosyl-(1->4)-N-acetyl-beta-D-glucosaminyl derivative + UDP-alpha-D-galactose = an alpha-D-galactosyl-(1->3)-beta-D-galactosyl-(1->4)-N-acetyl-beta-D-glucosaminyl derivative + UDP + H(+)
